NOP8 (SGD:S000005504)
GO-CAM causal activity model. Organism: Saccharomyces cerevisiae S288C.

Annotated activities:
- NOP8 acts in ribosomal large subunit biogenesis [PMID 9891085]
- NOP8 acts in maturation of LSU-rRNA from tricistronic rRNA transcript (SSU-rRNA, 5.8S rRNA, LSU-rRNA) [PMID 9891085]
Other statements:
- NOP8 (located in nucleolus) [PMID 9891085]